MIBiG BGC0000932: tropodithietic acid, hydroxytropodithietic acid

Organism: Phaeobacter inhibens DSM 17395 (NCBI taxon 391619)
Biosynthetic class: other
Locus: CP002977.1, positions 88772-108389
Annotation: completeness unknown, quality questionable.

Compounds
tropodithietic acid: C8H4O3S2, 211.9602 Da; SMILES C1=CC(=O)C(=C2C(=C1)SS2)C(=O)O; bioactivity: antibacterial, cytotoxic, signalling; database ids pubchem:44632924
hydroxytropodithietic acid: C8H4O4S2, 227.9551 Da; SMILES O=C1C=CC(O)=C(SS2)C2=C1C(O)=O

Genes, in cluster order
paaZ (PGA1_262p00800, AFO93362.1; 710 aa, + strand): phenylacetic acid degradation protein PaaZ. predicted role: biosynthetic; domains TIGR02278, Aldedh
tdaF (PGA1_262p00810, AFO93363.1; 189 aa, + strand): putative flavoprotein, HFCD family. predicted role: biosynthetic, additional; domains Flavoprotein
PGA1_262p00820 (AFO93364.1; 146 aa, - strand): hypothetical protein
PGA1_262p00830 (AFO93365.1; 353 aa, - strand): hypothetical protein
PGA1_262p00840 (AFO93366.1; 441 aa, - strand): hypothetical protein
PGA1_262p00850 (AFO93367.1; 485 aa, - strand): putative sodium dependent symporter
PGA1_262p00860 (AFO93368.1; 152 aa, + strand): hypothetical protein
PGA1_262p00870 (AFO93369.1; 533 aa, + strand): ABC transporter, extracellular solute-binding protein. predicted role: transport
PGA1_262p00880 (AFO93370.1; 347 aa, + strand): ABC transporter, integral inner membrane component. predicted role: transport
PGA1_262p00890 (AFO93371.1; 269 aa, + strand): ABC transporter, integral inner membrane component. predicted role: transport
PGA1_262p00900 (AFO93372.1; 498 aa, + strand): ABC transporter, ATP-binding protein. predicted role: transport
PGA1_262p00910 (AFO93373.1; 185 aa, - strand): putative cation transort protein
PGA1_262p00920 (AFO93374.1; 228 aa, - strand): conserved hypothetical protein, peptidase M23-like protein
PGA1_262p00930 (AFO93375.1; 193 aa, - strand): hypothetical protein
tdaE (PGA1_262p00940, AFO93376.1; 397 aa, - strand): acyl-CoA dehydrogenase TdaE. predicted role: biosynthetic; domains Acyl-CoA_dh_N, Acyl-CoA_dh_M, Acyl-CoA_dh_1; EC 1.3.99.-
tdaD (PGA1_262p00950, AFO93377.1; 138 aa, - strand): thioesterase superfamily protein TdaD
tdaC (PGA1_262p00960, AFO93378.1; 200 aa, - strand): prephenate dehydratase TdaC-like protein
tdaB (PGA1_262p00970, AFO93379.1; 232 aa, - strand): putative beta etherase TdaB. predicted role: biosynthetic; domains GST_N_3, GST_C
tdaA (PGA1_262p00980, AFO93380.1; 296 aa, - strand): transcriptional regulator, LysR family. predicted role: regulatory

References: PMID 24723119, PMID 27006458